# NAAA (N-acylethanolamine acid amidase)

Organism: Homo sapiens
Source: CollecTRI2
Regulator class: candidate transcription cofactor
Content: signed links from curated resources and from text mining of abstracts (ExTRI2); counts in brackets are statements of an increase or a decrease

Activated targets (8):
- BAX (BCL2 associated X, apoptosis regulator): ExTRI2; PMID 36576666
- EGF (epidermal growth factor): ExTRI2; PMID 34791641
- FUNDC2 (FUN14 domain containing 2): ExTRI2; PMID 34105393
- IL1B (interleukin 1 beta): ExTRI2; PMID 36096977
- IL6 (interleukin 6): ExTRI2; PMID 36096977
- MIR126 (microRNA 126): ExTRI2; PMID 29532758
- PODXL (podocalyxin like): ExTRI2; PMID 36096977
- TNF (tumor necrosis factor): ExTRI2; PMID 36096977

Repressed targets (3):
- PPARA (peroxisome proliferator activated receptor alpha): ExTRI2 (0 up, 3 down); PMID 34678057, 37414288, 32634582
- IL10 (interleukin 10): ExTRI2; PMID 36244543
- PGP (phosphoglycolate phosphatase): ExTRI2; PMID 36071480

Targets with no sign in the literature, given a positive sign by the database's default rules (5):
- FANCE (FA complementation group E): ExTRI2; PMID 26585314
- GSN (gelsolin): ExTRI2; PMID 26046916
- YAP1 (Yes1 associated transcriptional regulator): ExTRI2; PMID 36804538
- FLNC (filamin C): ExTRI2; PMID 26046916
- THPO (thrombopoietin): ExTRI2; PMID 12919423
